capsule polysaccharide biosynthesis locus of Bacteroides fragilis (PUL0489)

Experimentally studied polysaccharide utilization locus (dbCAN-PUL).
Substrate: capsule polysaccharide
Direction: biosynthesis
Organism: Bacteroides fragilis
Genome: NC_016776.1, 1698150-1720386
Loci: BF638R_1435-BF638R_1460
Evidence: sequence homology analysis, microscopy
PMID: 20829291
CAZyme families: GT4
Paper: Twenty-eight divergent polysaccharide loci specifying within- and amongst-strain capsule diversity in three strains of Bacteroides fragilis. 20829291, Microbiology (Reading). 2010 Nov;156(Pt 11):3255-3269. doi: 10.1099/mic.0.042978-0. Epub 2010 Sep 9.

Comparison of the complete genome sequence of Bacteroides fragilis 638R, originally isolated in the USA, was made with two previously sequenced strains isolated in the UK (NCTC 9343) and Japan (YCH46). The presence of 10 loci containing genes associated with polysaccharide (PS) biosynthesis, each including a putative Wzx flippase and Wzy polymerase, was confirmed in all three strains, despite a lack of cross-reactivity between NCTC 9343 and 638R surface PS-specific antibodies by immunolabelling and microscopy. Genomic comparisons revealed an exceptional level of PS biosynthesis locus diversity. Of the 10 divergent PS-associated loci apparent in each strain, none is similar between NCTC 9343 and 638R. YCH46 shares one locus with NCTC 9343, confirmed by mAb labelling, and a second different locus with 638R, making a total of 28 divergent PS biosynthesis loci amongst the three strains. The lack of expression of the phase-variable large capsule (LC) in strain 638R, observed in NCTC 9343, is likely to be due to a point mutation that generates a stop codon within a putative initiating glycosyltransferase, necessary for the expression of the LC in NCTC 9343. Other major sequence differences were observed to arise from different numbers and variety of inserted extra-chromosomal elements, in particular prophages. Extensive horizontal gene transfer has occurred within these strains, despite the presence of a significant number of divergent DNA restriction and modification systems that act to prevent acquisition of foreign DNA. The level of amongst-strain diversity in PS biosynthesis loci is unprecedented.

Genes in order:

BF638R_RS06690, 1-879 (+)
BF638R_RS06695, 908-1369 (+)
BF638R_RS06700, 1395-2522 (+)
BF638R_RS06705, 2550-4085 (+)
BF638R_RS06710, 4189-5604 (+)
BF638R_RS06715, 5735-6802 (+)
BF638R_RS06720, 6815-7831 (+)
BF638R_RS06725, 7836-8792 (+)
BF638R_RS06730, 9323-9862 (+)
BF638R_RS06735, 9867-10511 (+): signal transduction protein, SIS
BF638R_RS06740, 10513-11226 (+)
BF638R_RS06745, 11269-12396 (+): CAZyme, GT4
BF638R_RS06750, 12407-13198 (+)
BF638R_RS06770, 14988-16253 (+)
BF638R_RS06775 (rfbA), 16681-17562 (+)
BF638R_RS06780, 17562-18188 (+)
BF638R_RS06785, 18196-18429 (+)
BF638R_RS06790, 18429-19187 (+)
BF638R_RS06795, 19351-20352 (+)
BF638R_RS06800, 20395-21618 (+)
BF638R_RS06805, 21650-22237 (+): transporter, TC 9.B.18.1.2